Relations of Homo sapiens MDC1-AS1 in Comparative Toxicogenomics Database, through Pathway Commons

MDC1-AS1 is affected by sodium arsenite [PMID 34032870].